# Gpx1 (Glutathione peroxidase 1, P11352), Mus musculus

Lipid metabolism enzyme curated in SwissLipids (SLP:000001635). Curated reactions: 1.

1. 2 glutathione + 1 (12S)-hydroperoxy-(5Z,8Z,10E,14Z)-eicosatetraenoate => 1 (12S)-hydroxy-(5Z,8Z,10E,14Z)-eicosatetraenoate + 1 glutathione disulfide + 1 H2O (RHEA:50709)